Candidate Homo sapiens genes, from OCR of the figure and alias matching: SPINK5, PIK3CA, PIK3CB, PIK3CD, PIK3CG, PIK3R3, PIK3R4, PIK3R5, PIK3R6, PIK3R1, PIK3R2, RAC1, RNASE1

Caption: Mechanism diagram showing the interrelationships between NETs, the PI3K/Rac1 signaling pathway and macrophage efferocytosis in diabetic wound
Paper: The efferocytosis dilemma: how neutrophil extracellular traps and PI3K/Rac1 complicate diabetic wound healing. Yulin Xie, et al. Cell Commun Signal. 2025;23(NA). PMC11844175, F7
Pathway figure: Efferocytosis dilemma: how neutrophil extracellular traps and PI3K/Rac1 complicate diabetic wound healing
